Multi-omics analysis reveals PIAS family gene dysregulation as a driver of head and neck squamous cell carcinoma (HNSC) progression and therapeutic vulnerability
Multi-omics analysis reveals PIAS family gene dysregulation as a driver of head and neck squamous cell carcinoma (HNSC) progression and therapeutic vulnerability. Mumtaz Hussain, et al. Discov Oncol. 2025 Dec;16(NA). PMC12748365, F11

Mechanistic Pathway of PIAS-Mediated Oncogenesis in HNSC

Candidate Homo sapiens genes, from OCR of the figure and alias matching: PIAS1, PIAS4, STAT3, BRCA1
